Break-induced replication-driven genomic amplification mechanisms
Mechanisms and genomic implications of break-induced replication. Adel Atari, et al. Nat Struct Mol Biol. 2025 Oct;32(10). PMC12910628, F3

a, Collapsed forks at repetitive elements repaired by BIR can use a repair template with a differing number of repeats as the broken strand. The broken strand from chromosome ‘A’ originally contained ‘Repeat 1’ and ‘Repeat 2,’ representing individual repeat elements for a total of two repeats. During BIR-mediated interchromosomal strand invasion, the invading strand uses a non-sister chromatid of chromosome ‘B’ as a template that contains three repeat elements—‘Repeat 1’, ‘Repeat 2’ and ‘Repeat 3’. As a result, the newly synthesized strand is expanded to include all three repeats. Color shading represents sequence orientation: dark, 5′–3′; light, 3′–5′. b, BIR and mmBIR can give rise to complex genomic rearrangements through co-occurring inversion and duplication events when using a sister chromatid as a template. Following fork collapse and 3′-end resection, the broken strand invades the sister chromatid through microhomology to copy locus ‘B’ in the opposite orientation and creates an inversion. This process is followed by fork collapse and re-invasion in the appropriate orientation, starting from locus ‘A’ through ‘B’ and ‘C.’ The resulting DNA product is a duplication of loci A, B and C flanking an inversion of locus ‘B.’ c, CRISPR–Cas9 mediated ‘amplification editing’141 is initiated by targeting of Cas9 nickases to two complementary regions, resulting in BIR-like expansions. The use of a Cas9-fused reverse transcriptase and a pegRNA at the targeted nicks generates 3′ flaps with complementary sequences. These flaps anneal, leading to self-template-driven DNA synthesis that causes unwinding of the template with continued synthesis up to the flap sequence. The resulting product is a duplication ranging from 20 bp to 100 Mbp, depending on the distance between the two generated flaps. This phenomenon has not been observed to occur endogenously in human cells, but its demonstration using genome-engineering tools to invoke endogenous DNA-repair pathways suggests it is a biologically possible variant of BIR
